MNXR186385: [50S ribosomal protein L16]-arginine 3-hydroxylase

Reaction: 2-oxoglutarate (MNXM1368744) + [cytochrome c]-L-arginine (MNXM7233) + O2 (MNXM735438) = CO2 (MNXM13) + (3R)-3-hydroxy-L-arginine residue (MNXM146685) + succinate (MNXM25)
Mass and charge balanced.
EC numbers: 1.14.11.47 ([50S ribosomal protein L16]-arginine 3-hydroxylase)

The same reaction in each source database:
- ModelSEED rxn45593: O2 + 2-Oxoglutarate + Cytochrome-c-arginines = CO2 + Succinate + 50S-Ribo-protein-L16-Hydroxylarginine
